ING1a Tumor Suppressor Regulates Endocytosis to Induce Cellular Senescence Via the Rb-E2F Pathway
The ING1a Tumor Suppressor Regulates Endocytosis to Induce Cellular Senescence Via the Rb-E2F Pathway. Uma Karthika Rajarajacholan, et al. PLoS Biol. 2013 Mar;11(3):e1001502. PMC3589274, F8

Increased levels of ING1a, produced by alternative splicing in response to short telomeres or oxidative stress, bind and activate the promoter of ITSN2, increasing its levels. This leads to inhibition of endocytosis and a loss of signal transduction via clathrin- and caveolae-mediated endocytosis. This increases the levels of p16 and of p57KIP2, which inhibit Rb phosphorylation, maintaining it in its hypophosphorylated, growth-inhibitory state. This and the ITSN2-independent induction of Rb by ING1a result in the accumulation of high levels of active Rb that inhibits E2F, blocking the expression of most E2F target genes. Inability to induce transcription of growth-promoting genes inhibits cell cycle progression and, combined with Rb-induced accumulation of SAHF, results in senescence. We propose that this mechanism also acts during normal replicative senescence, since the levels of both ING1a and intersectin 2 are dramatically increased in high passage senescing cells. Dashed arrows represent the ING1a-mediated senescence pathway identified in this study.

Possible Homo sapiens genes, matched automatically to the figure's text: CLTC, E2F1, ITSN2, E2F3, CLTB, E2F8, E2F2, RAB7A, ING1, E2F4, E2F7, CLTA, E2F6, E2F5
